MNXR202317: reaction in the MetaNetX namespace

Reaction: (8R)-hydroperoxy-(9Z)-octadecenoate (MNXM1363463) = (9Z)-octadecenoate (MNXM1364393) + O2 (MNXM735438)
Mass and charge balanced.

The same reaction in each source database:
- Rhea 75655: (9Z)-octadecenoate + O2 = (8R)-hydroperoxy-(9Z)-octadecenoate
